RUNX2/EP300
Type: complex
Organism: Homo sapiens
Identifier: SIGNOR-C211
Members: EP300, RUNX2

Targets:
RUNX2/EP300 (complex) increases the expression of BGLAP by transcriptional regulation (indirect). PMID 12697832